Frat2 (MGI:MGI:2673967)
GO-CAM causal activity model. Organism: Mus musculus.

Annotated activities:
- Frat2 has no recorded molecular function [no data found: GO_REF:0000015]
- Frat2 acts causally upstream of or within Wnt signaling pathway [genetic interaction: PMID 23074275]
- Frat2 acts causally upstream of or within not Wnt signaling pathway [genetic interaction: PMID 15681612]